Organism: Pseudomonas aeruginosa PAO1
Location: Outer Membrane Vesicle
General function: transport, siderophore transport
Specific function: receptor activity, transporter activity, iron ion binding, siderophore transmembrane transporter activity

Protein: probable outer membrane receptor for iron transport (PA4514); also called piuA